Operon: ttdR
Species: Escherichia coli K-12 MG1655
Database: RegulonDB 14.5
Location: 3205324-3206256, reverse strand
Promoter sequences: the transcription start is the capital letter

Genes in order:
1. ttdR (b3060): DNA-binding transcriptional activator Dan

Transcription units:
- ttdR, from promoter ttdRp, start -124 from ttdR, sequence gtctggaaaaattcaccgccacaaactaccactaaaaatgtggttttatattttttgccaCcgtgaatatgtaattaacag; activated by Dan-L-tartrate. Weak evidence, PMID 19661178, 34475859.
